TAF10: pathway-derived functional interactions
Reactome functional interaction network. Organism: Homo sapiens.

- TAF10 acts on [catalysis] TP53.
- TAF10 is acted on by [catalysis, same complex, shared input] CCNH, CDK7, ERCC2, ERCC3, GTF2F1, GTF2F2, GTF2H1, GTF2H2, GTF2H3, GTF2H4, GTF2H5, MNAT1, POLR2A, POLR2B, POLR2C, POLR2D, POLR2E, POLR2F, POLR2G, POLR2H, POLR2I, POLR2J, POLR2K, POLR2L.
- TAF10 is acted on by [expression control] NFE2, RFX5.
- TAF10 is functionally linked, without direction, to [same complex, shared input] GTF2A1, GTF2A2, GTF2B, GTF2E1, GTF2E2, KAT2A, MAX, MYC, SUPT3H, SUPT7L, TAF12, TAF9, TRRAP.
- TAF10 is functionally linked, without direction, to [same complex] ATXN7, ATXN7L3, ENY2, SAP130, SGF29, SUPT20H, TADA1, TADA2B, TADA3, TAF1, TAF11, TAF13, TAF15, TAF1L, TAF2, TAF3, TAF4, TAF4B, TAF5, TAF5L, TAF6, TAF6L, TAF7, TAF9B, TBP, USP22.
- TAF10 is functionally linked, without direction, to [same reaction] CREBBP, EP300.